# butachlor,ferredoxin:oxygen oxidoreductase (butyl formate-releasing)
KEGG reaction R11812

[Equation]
Butachlor + 2 Reduced ferredoxin + Oxygen <=> 2-Chloro-N-(2,6-diethylphenyl)acetamide + Butyl formate + 2 Oxidized ferredoxin + H2O

[Compounds]
- H2O (C00001, H2O)
- Oxygen (C00007, O2)
- Reduced ferredoxin (C00138)
- Oxidized ferredoxin (C00139)
- Butachlor (C10931, C17H26ClNO2)
- 2-Chloro-N-(2,6-diethylphenyl)acetamide (C21712, C12H16ClNO)
- Butyl formate (C21713, C5H10O2)

[Substrate-product pairs]
- Butachlor / 2-Chloro-N-(2,6-diethylphenyl)acetamide (RC03489)

[Enzymes]
- chloroacetanilide N-alkylformylase (EC 1.14.15.23)

[Cross-references]
- RHEA: 52207
